Relations of Homo sapiens CCNL2 in Comparative Toxicogenomics Database, through Pathway Commons
Gene-to-gene relations here were derived automatically, often by joining two papers through a shared chemical. They need not mean that one gene acts on the other.

CCNL2 has its expression controlled by IFNA1 [PMID 20370541]; IFNA13 [PMID 20370541]; INS [PMID 28628672].
CCNL2 is affected by 3-isobutyl-1-methyl-7H-xanthine [PMID 28628672]; 4,4'-sulfonyldiphenol [PMID 28628672]; Aflatoxin B2 alpha [PMID 30157460]; CGP 52608 [PMID 28238834]; Copper [PMID 20971185]; FR900359 [PMID 37730182]; bisphenol A [PMID 25181051, 30903817, 31601247]; bisphenol F [PMID 28628672]; butanal [PMID 26079696]; copper(II) sulfate [PMID 19549813]; cyclosporin A [PMID 22147139]; dexamethasone [PMID 28628672]; fulvestrant [PMID 31601247]; indometacin [PMID 28628672]; lipopolysaccharide [PMID 28070326]; polychlorobiphenyl [PMID 21334430]; sodium arsenite [PMID 33939924, 34032870]; valproic acid [PMID 19136453, 25979313, 29154799]; zidovudine [PMID 20370541].
CCNL2 is in a complex with CAPRIN1; RORA.